Curated chemical-gene interactions, Comparative Toxicogenomics Database
Organism: Mus musculus

The compound results in increased activity of protein:
- Nqo1 (PMID 18838692)

Interactions in context:
- the compound inhibits the reaction [Lipopolysaccharides results in increased activity of NOS2 protein] (PMID 18838692)

Compound: methyl 2-cyano-3,12-dioxooleana-1,9(11)-dien-28-oate (MeSH C455529)
